nr5a1b (ZFIN:ZDB-GENE-040702-6)
GO-CAM causal activity model. Organism: Danio rerio.

Annotated activities:
- nr5a1b has DNA binding [PMID 15768398]